A KEGG ortholog group

[Pathways]
NF-kappa B signaling pathway (map04064)
T cell receptor signaling pathway (map04660)
B cell receptor signaling pathway (map04662)

[Diseases]
Combined immunodeficiency (H00093)
Primary central nervous system lymphoma (H02424)
Diffuse large B-cell lymphoma, not otherwise specified (H02434)

This ortholog is caspase recruitment domain-containing protein 11.
KEGG ortholog K07367
Symbol: CARD11

[Genes in model organisms]
Homo sapiens (human): CARD11
Mus musculus (house mouse): Card11
Rattus norvegicus (rat): Card11
Danio rerio (zebrafish): card11

[References]
Bertin J et al. CARD11 and CARD14 are novel caspase recruitment domain (CARD)/membrane-associated guanylate kinase (MAGUK) family members that interact with BCL10 and activate NF-kappa B. J Biol Chem 276:11877-82 (2001) doi:10.1074/jbc.M010512200
Sommer K et al. Phosphorylation of the CARMA1 linker controls NF-kappaB activation. Immunity 23:561-74 (2005) doi:10.1016/j.immuni.2005.09.014
